ALX4: pathway-derived functional interactions
Reactome functional interaction network. Organism: Homo sapiens.

ALX4 is acted on by [expression control] CTBP2, TCF12.